NCAM1 interactions
Signed pathway graph from Reactome. Organism: Homo sapiens.

- NCAM-1:Collagen complex is a complex of NCAM1
- NCAM-1:Agrin is a complex of AGRN, NCAM1
- NCAM-1:ATP is a complex of ATP, NCAM1
- NCAM1-Contactin-2 is a complex of NCAM1, CNTN2
- NCAM1:GFRalpha-1 is a complex of GFRA1, NCAM1
- NCAM1:GFRalpha-1:GDNF is a complex of GDNF family ligands (GFLs), NCAM1:GFRalpha-1
- NCAM-1:Neurocan is a complex of NCAM1, NCAN
- NCAM-1:Major prion protein is a complex of NCAM1, PRNP
- Polysialylated NCAM is a complex of alpha 2-8 polysialyltransferases, NCAM1

Genes (7): AGRN, CNTN2, GDNF, GFRA1, NCAM1, NCAN, PRNP